MNXR200898: reaction in the MetaNetX namespace

Reaction: L-threonyl-L-threonine + H2O = 2 L-threonine
Mass and charge balanced.

The same reaction in each source database:
- Rhea 67360: L-threonyl-L-threonine + H2O = 2 L-threonine
